AKAPs (A-kinase anchoring proteins)
Signalling relations curated in SPIKE. Organism: Homo sapiens.
The cAMP signaling pathway is organized by A-kinase anchoring proteins

Family with members: